(R)-mevalonate biosynthesis in Methanothermococcus thermolithotrophicus (Methanococcus thermolithotrophicus)

Class: Metabolic intermediate biosynthesis

Sub-pathway: (R)-mevalonate from acetyl-CoA
Step 1 of 3: Acetyl-CoA acetyltransferase, UniProt A0A384E138, EC 2.3.1.9
  2 acetyl-CoA => acetoacetyl-CoA + CoA [RHEA:21036] PMID:29531083
  Evidence for the pathway: curator inference (PMID:29531083)
Step 2 of 3: Hydroxymethylglutaryl-CoA synthase, UniProt A0A384E143, EC 2.3.3.10
  acetoacetyl-CoA + acetyl-CoA + H2O => (3S)-3-hydroxy-3-methylglutaryl-CoA + CoA + H(+) [RHEA:10188] PMID:29531083
  Evidence for the pathway: curator inference (PMID:29531083)
